AMACR (Alpha-methylacyl-CoA racemase, Q9UHK6), Homo sapiens

Lipid metabolism enzyme curated in SwissLipids (SLP:000001289). Curated reactions: 3.

- (25R)-3alpha,7alpha,12alpha-trihydroxy-5beta-cholestan-26-oyl-CoA <= (25S)-3alpha,7alpha,12alpha-trihydroxy-5beta-cholestan-26-oyl-CoA [RHEA:40457]
- (25R)-3alpha,7alpha,12alpha-trihydroxy-5beta-cholestan-26-oyl-CoA => (25S)-3alpha,7alpha,12alpha-trihydroxy-5beta-cholestan-26-oyl-CoA [RHEA:40456]
- (2R,6)-dimethylheptanoyl-CoA => (2S,6)-dimethylheptanoyl-CoA [RHEA:46733]